NCF1: innate immunity interactions
Curated in InnateDB. Organism: Homo sapiens.

- CTTN physically associates with NCF1 (physical association). coimmunoprecipitation, smooth muscle cell, arterial smooth muscle, PMID 15618548
- CYBA physically associates with NCF1 (physical association). pull down, PMID 11733522
- CYBA physically associates with NCF1 (physical association). pull down, PMID 16460309
- CYBA physically associates with NCF1 (physical association). pull down, PMID 17126813
- PLA2G4A forms a complex with CYBB, NCF2, NCF1 (complex assembly). anti bait coimmunoprecipitation, neutrophil, PMID 12913107
- PLA2G4A physically associates with NCF1 (physical association). anti bait coimmunoprecipitation, neutrophil, PMID 12913107